An enzyme

Reaction:
- cholesterol + [reduced NADPH---hemoprotein reductase] + O2 = 7alpha-hydroxycholesterol + [oxidized NADPH---hemoprotein reductase] + H2O

Reactions in KEGG:
- Cholest-5-ene-3beta,26-diol + [Reduced NADPH---hemoprotein reductase] + Oxygen <=> 7alpha,27-Dihydroxycholesterol + [Oxidized NADPH---hemoprotein reductase] + H2O (R07372)
- Dehydroepiandrosterone + Oxygen + [Reduced NADPH---hemoprotein reductase] <=> 7alpha-Hydroxydehydroepiandrosterone + [Oxidized NADPH---hemoprotein reductase] + H2O (R08961)
- Cholesterol + Oxygen + [Reduced NADPH---hemoprotein reductase] <=> 7alpha-Hydroxycholesterol + [Oxidized NADPH---hemoprotein reductase] + H2O (R01463)

Substrates:
- cholesterol; [reduced NADPH---hemoprotein reductase]; O2

Products:
- 7alpha-hydroxycholesterol; [oxidized NADPH---hemoprotein reductase]; H2O

Pathways:
- Primary bile acid biosynthesis (map00120)
- Steroid hormone biosynthesis (map00140)
- Metabolic pathways (map01100)

The enzyme described above: cholesterol 7alpha-monooxygenase
EC 1.14.14.23
Class: Oxidoreductases > Acting on paired donors, with incorporation or reduction of molecular oxygen > With reduced flavin or flavoprotein as one donor, and incorporation of one atom of oxygen into the other donor
Systematic name: cholesterol,NADPH---hemoprotein reductase:oxygen oxidoreductase (7alpha-hydroxylating)
Also called: cholesterol 7alpha-hydroxylase; CYP7A1 (gene name)

Comment:
- A P-450 heme-thiolate liver protein that catalyses the first step in the biosynthesis of bile acids. The direct electron donor to the enzyme is EC 1.6.2.4, NADPH---hemoprotein reductase.

Orthologs:
- cholesterol 7alpha-monooxygenase (CYP7A1, K00489): human CYP7A1

History:
- EC 1.14.14.23 created 1976 as EC 1.14.13.17, transferred 2016 to EC 1.14.14.23

References:
- Mitton JR et al. The oxidation of cholesterol in rat liver sub-cellular particles. The cholesterol-7-alpha-Hydroxylase enzyme system. Eur J Biochem 20:569-79 (1971) PMID:4397276
- Boyd GS et al. Studies on rat-liver microsomal cholesterol 7alpha-hydroxylase. Eur J Biochem 37:334-40 (1973) PMID:4147676
- Ogishima T et al. Purification and characterization of cholesterol 7 alpha-hydroxylase from rat liver microsomes. J Biol Chem 262:7646-50 (1987) PMID:3584134
- Nguyen LB et al. Purification of cholesterol 7 alpha-hydroxylase from human and rat liver and production of inhibiting polyclonal antibodies. J Biol Chem 265:4541-6 (1990) PMID:2106520
- Nguyen LB et al. Cholesterol 7alpha-hydroxylase activities from human and rat liver are modulated  in vitro posttranslationally by phosphorylation/dephosphorylation. Hepatology 24:1468-74 (1996) PMID:8938182
